# Grb7-Elavl1 complex

Organism: Mus musculus
Source: CORUM
Cell line: mouse embryonal carcinoma cell line P19
Purification: coimmunoprecipitation
Reference: PMID 18273060

Cells form stress granules (SGs) in response to environmental stresses, which constitute cytoplasmic domains where mRNAs are stored and translation is halted. Growth factor receptor-bound protein 7 (Grb7), an RNA-binding, translational regulator, was identified as an integral component of SGs, which directly interacts with Hu antigen R (HuR) and is required for cells to form SGs. When stress is terminated, Grb7 is hyperphosphorylated by focal adhesion kinase (FAK), loses its ability to directly interact with HuR and is dissociated from SG components, thereby disrupting SGs in recovering cells.

Subunits (2):
- Elavl1 (ELAV like RNA binding protein 1): ELAV-like protein 1
- Grb7 (growth factor receptor bound protein 7): Growth factor receptor-bound protein 7

Synonyms: Grb7-HuR complex
Functions: stress granule assembly; stress granule disassembly; response to stress
